XRCC1-DNA ligase III complex
Homo sapiens, CORUM

The XRCC1-DNA ligase III complex is involved in the alternative route for DNA double-strand breaks rejoining (PMID: 15498778). DNA polymerase beta promotes recruitment of the DNA ligase III-XRCC1 complex to sites of base excision repair. However, Pol-beta is not stably complexed with the XRCC1-Lig3 heterodimer (PMID: 16060670).

Synonyms: LIG3-XRCC1 complex
Functions: DNA double-strand break processing; DNA binding; nucleus; DNA repair; double-strand break repair via nonhomologous end joining; DNA damage response
Cell line: Hela cells
Purification: pull down; enzymatic study
Reference: PMID 15498778

Subunits (2):
- LIG3 (DNA ligase 3): DNA ligase 3
- XRCC1 (X-ray repair cross complementing 1): DNA repair protein XRCC1
